MNXR163206: reaction in the MetaNetX namespace

Reaction: 1,2-Diacyl-sn-glycerol ditetradecanoyl (MNXM1092850) + UDP-alpha-D-glucose (MNXM1364019) = Monoglucosyl-1,2 dimyristoylglycerol (MNXM1093382) + UDP (MNXM1102128)
Not balanced or not checked.
Compounds:
- 1,2-Diacyl-sn-glycerol ditetradecanoyl (MNXM1092850; biggM:dgdi12tetdec)
- UDP-alpha-D-glucose (MNXM1364019; chebi:58885), C15H22N2O17P2, charge -2, SMILES O=C1C=CN([C@@H]2O[C@H](COP(=O)([O-])OP(=O)([O-])O[C@H]3O[C@H](CO)[C@@H](O)[C@H](O)[C@H]3O)[C@@H](O)[C@H]2O)C(=O)N1
- Monoglucosyl-1,2 dimyristoylglycerol (MNXM1093382; biggM:mglucsyldmygl)
- UDP (MNXM1102128; chebi:58223), C9H11N2O12P2, charge -3, SMILES O=C1C=CN([C@@H]2O[C@H](COP(=O)([O-])OP(=O)([O-])[O-])[C@@H](O)[C@H]2O)C(=O)N1

The same reaction in each source database:
- BiGG UDSDM: UDP C9H11N2O12P2 + Monoglucosyl-1,2 dimyristoylglycerol = UDPglucose + 1,2-Diacyl-sn-glycerol ditetradecanoyl
